Reaction: S-adenosyl-L-homocysteine + H(+) + (S)-6-O-methylnorlaudanosoline = (S)-S-adenosyl-L-methionine + (R)-norlaudanosoline
Mass and charge balanced.
Compounds:
- S-adenosyl-L-homocysteine (MNXM1102167; chebi:57856), C14H20N6O5S, charge 0, SMILES NC1=NC=NC2=C1N=CN2[C@@H]1O[C@H](CSCC[C@H]([NH3+])C(=O)[O-])[C@@H](O)[C@H]1O
- H(+) (MNXM1; mnx:PROTON), H, charge 1, SMILES [H+]
- (S)-6-O-methylnorlaudanosoline (MNXM2340; chebi:27460), C17H19NO4, charge 0, SMILES COC1=C(O)C=C2C(=C1)CCN[C@H]2CC1=CC(O)=C(O)C=C1
- (S)-S-adenosyl-L-methionine (MNXM1363766; chebi:142094), C15H23N6O5S, charge 1, SMILES C[S@@+](CC[C@H]([NH3+])C(=O)[O-])C[C@H]1O[C@@H](N2C=NC3=C2N=CN=C3N)[C@H](O)[C@@H]1O
- (R)-norlaudanosoline (MNXM31670; chebi:27702), C16H17NO4, charge 0, SMILES OC1=C(O)C=C(C[C@H]2NCCC3=CC(O)=C(O)C=C32)C=C1

The same reaction in each source database:
- SABIO-RK: S-Adenosyl-L-methionine + (R)-Norlaudanosoline = S-Adenosyl-L-homocysteine + 6-O-Methylnorlaudanosoline

Names: (RS)-norcoclaurine 6-O-methyltransferase
EC numbers: 2.1.1.128 ((RS)-norcoclaurine 6-O-methyltransferase)
Source identifiers: SABIO-RK 12919
MetaNetX MNXR131596
